TNF signaling
KEGG network variation map nt06516, Homo sapiens
Category: Pathway view; Signal transduction

[Members]
* TNF-JNK signaling pathway (N00446): TNF -> TNFRSF1A -> (RIPK1+TRADD+TRAF2/5) -> (TAK1+TAB1/2) -> MKK4/7 -> JNK -> AP1
* Salmonella AvrA to TNF-JNK signaling pathway (N01125): AvrA -| MAP2K7
* HIV Vpr/Tat to TNF-JNK signaling pathway (N00447): (Vpr,Tat) -> JNK -> AP1
* Escherichia NleD to TNF-JNK signaling pathway (N00930): NleD -| JNK
* HTLV-1 Tax to TNF-JNK signaling pathway (N00503): TAX -> (MAPK8,MAPK9,MAPK10) -> JUN => MMP7
* TNF-p38 signaling pathway (N00444): TNF -> TNFRSF1A -> (RIPK1+TRADD+TRAF2/5) -> (TAK1+TAB1/2) -> MKK3/6 -> MAPK14 -> MSK1/2 -> CREB
* HIV Tat/Nef to TNF-p38 signaling pathway (N00445): (Tat,Nef) -> MAPK14
* Escherichia NleD to TNF-p38 signaling pathway (N00931): NleD -| MAPK14
* TNF-NFKB signaling pathway (N00151): TNF -> TNFRSF1A -> (RIPK1+TRADD+TRAF2/5) -> (TAB1/2/3+TAK1) -> IKK -> NFKBIA -> NFKB
* HIV gp120 to TNF-NFKB signaling pathway (N00441): Env -> TNFRSF1A -> (RIPK1+TRADD+TRAF2/5) -> (TAB1/2/3+TAK1) -> IKK -> NFKBIA -> NFKB
* Salmonella SseK3 to TNF-NFKB signaling pathway (N01114): SseK3 -| TNFRSF1A
* HIV Nef to TNF-NFKB signaling pathway (N00442): Nef -> (RIPK1+TRADD+TRAF2/5) -> (TAB1/2/3+TAK1) -> IKK -> NFKBIA -> NFKB
* Salmonella SseK1 to TNF-NFKB signaling pathway (N01113): SseK1 -| (RIPK1+TRADD+TRAF2/5)
* KSHV K15 to TNF-NFKB signaling pathway (N00173): K15 -> TRAF2 -> TAK1 -> IKK -> NFKBIA -> NFKB
* EBV LMP1 to NFKB signaling pathway (N00265): LMP1 -> (TRADD+TRAF6) -> (TAB1/2+TAK1) -> IKK -> NFKBIA -> NFKB
* HCV NS5A to TNF-NFKB signaling pathway (N00525): NS5A -| (TRADD+TRAF2)
* Escherichia NleB to TNF-NFKB signaling pathway (N00928): NleB -| GAPDH -> (RIPK1+TRAF2)
* Shigella OspI to TNF-NFKB signaling pathway (N00944): OspI -| UBC13 -> TRAF2
* Shigella IpaH1.4/2.5 to TNF-NFKB signaling pathway (N00945): IpaH1.4/2.5 -| RFN31 -> RIPK1 -> (TAB1/2/3+TAK1) -> IKK -> NFKBIA -> NFKB
* Escherichia/Shigella NleE/OspZ to TNF-NFKB signaling pathway (N00927): NleE -| (TAB2/3)
* KSHV vFLIP to NFKB signaling pathway (N00171): vFLIP -> IKK -> NFKBIA -> NFKB
* HTLV-1 Tax to NFKB signaling pathway (N00504): TAX -> IKK -> NFKBIA -> NFKB
* HCMV UL26 to NFKB signaling pathway (N00397): UL26 -| IKK
* Shigella OspG to TNF-NFKB signaling pathway (N00942): OspG -| (UBE2D2+(RBX1+CUL1+SKP1)+FBXW1/11) -> NFKBIA
* Salmonella GogB to TNF-NFKB signaling pathway (N01117): GogB -| SKP1 -> NFKBIA
* Salmonella SseL to TNF-NFKB signaling pathway (N01116): SseL -| NFKBIA
* Salmonella AvrA to TNF-NFKB signaling pathway (N01123): AvrA -| NFKBIA
* Salmonella SpvD to TNF-NFKB signaling pathway (N01118): SpvD -| XPO2 -> (KPNA1+KPNA3) -> NFKB
* HCMV IE2-86 to TNF-NFKB signaling pathway (N00398): IE2-86 -| NFKB
* HCMV IE1-72 to transcription (N00389): IE1-72 => NFKB
* HCV core to TNF-NFKB signaling pathway (N00269): Core -> NFKB
* HIV Vpr/Nef/Tat to TNF-NFKB signaling pathway (N00443): (Vpr,Nef,Tat) -> NFKB
* Escherichia NleH1 to TNF-NFKB signaling pathway (N00932): NleH1 -| RPS3 -> NFKB
* Escherichia NleC to TNF-NFKB signaling pathway (N00929): NleC -| RELA
* Shigella IpaH4.5 to TNF-NFKB signaling pathway (N00943): IpaH4.5 -| RELA
* Salmonella PipA/GogA/GtgA to TNF-NFKB signaling pathway (N01122): PipA -| RELA
* Regulation of TNF-NFKB signaling pathway, LUBAC-mediated linear ubiquitination (N01545): (RBCK1+RNF31+SHARPIN) -> (RIPK1,IKBKG,TNFRSF1A)
* Regulation of TNF-NFKB signaling pathway, OTULIN/TNFAIP3-mediated deubiquitination (N01546): (OTULIN,TNFAIP3) -| (RIPK1,IKBKG)
* Extrinsic apoptotic pathway (N00145): TNF -> TNFRSF1A -> (RIPK1+TRADD+TRAF2/5) -> FADD -> CASP8 -> (CASP3,CASP7)
* Regulation of extrinsic apoptotic pathway, XIAP (N01583): XIAP -| (RIPK1+RIPK3+FADD+CASP8)
* EDA-EDAR signaling pathway (N01797): EDA -> (EDAR+EDARADD+TRAF6) -> (MAP3K7+TAB2)
* CD40-NFKB signaling pathway (N00505): CD40LG -> CD40 -> (TRAF2+TRAF3) -> NIK -> IKKA -> (NFKB2+RELB)
* HTLV-1 Tax to CD40-NFKB signaling pathway (N00506): TAX == IKBKG -> IKKA -> (NFKB2+RELB)
* TNFSF11-TNFRSF11A signaling pathway (N01798): TNFSF11 -> TNFRSF11A -> TRAF2/5/6
* TNFSF4-TNFRSF4 signaling pathway (N01796): TNFSF4 -> TNFRSF4 -> TRAF2/3/5
* CD70-CD27 signaling pathway (N01799): CD70 -> CD27 -> TRAF2/5
* TNFSF13-TNFRSF13B/C signaling pathway (N01801): TNFSF13/13B -> TNFRSF13B/C -> TRAF2/3/5/6
* TNF-IRF1 signaling pathway (N00374): TNF -> TNFRSF1B -> IRF1 => IFNB1
* HPV E7 to TNF-IRF1 signaling pathway (N00375): (E7+HDAC+CHD4) -| IRF1
* LIGHT-HVEM-NFKB signaling pathway (N00559): TNFSF14 -> TNFRSF14 -> TRAF2/5 -> IKK -> NFKBIA -> NFKB
* HSV gD to HVEM-NFKB signaling pathway (N00560): GD -> TNFRSF14 -> TRAF2/5 -> IKK -> NFKBIA -> NFKB => (BIRC2,BIRC3,NFKB1,RELA,CCL2)

[Cross-references]
* PATH: hsa04668
* PATH: hsa04064
